Organism: Sphingopyxis alaskensis (strain DSM 13593 / LMG 18877 / RB2256) (Sphingomonas alaskensis)

Sub-pathway: biotin from 7,8-diaminononanoate
Step 1 of 2: ATP-dependent dethiobiotin synthetase BioD, gene bioD (Sala_1474), UniProt Q1GT35, EC 6.3.3.3
  (7R,8S)-7,8-diammoniononanoate + CO2 + ATP = (4R,5S)-dethiobiotin + ADP + phosphate + 3 H(+) [RHEA:15805]
  Cofactors: Mg(2+)
  Location: Cytoplasm
  Evidence for the pathway: by sequence model
Step 2 of 2: Biotin synthase, gene bioB (Sala_1222), UniProt Q1GTT5, EC 2.8.1.6
  (4R,5S)-dethiobiotin + (sulfur carrier)-SH + 2 reduced [2Fe-2S]-[ferredoxin] + 2 S-adenosyl-L-methionine = (sulfur carrier)-H + biotin + 2 5'-deoxyadenosine + 2 L-methionine + 2 oxidized [2Fe-2S]-[ferredoxin] [RHEA:22060]
  Cofactors: [4Fe-4S] cluster, [2Fe-2S] cluster
  Function: Catalyzes the conversion of dethiobiotin (DTB) to biotin by the insertion of a sulfur atom into dethiobiotin via a radical-based mechanism.
  Evidence for the pathway: by sequence model

Pathway: biotin biosynthesis (cofactor biosynthesis) in Sphingopyxis alaskensis (strain DSM 13593 / LMG 18877 / RB2256) (Sphingomonas alaskensis).
